Protoporphyrin-IX biosynthesis in Priestia megaterium (Bacillus megaterium)

Class: Porphyrin-containing compound metabolism

Sub-pathway: 5-aminolevulinate from L-glutamyl-tRNA(Glu)
Step 1 of 2: Glutamyl-tRNA reductase, gene hemA, UniProt Q8GCB0, EC 1.2.1.70
  (S)-4-amino-5-oxopentanoate + tRNA(Glu) + NADP(+) = L-glutamyl-tRNA(Glu) + NADPH + H(+) [RHEA:12344]
  Function: Catalyzes the NADPH-dependent reduction of glutamyl-tRNA(Glu) to glutamate 1-semialdehyde (GSA).
  Evidence for the pathway: by sequence model
